# trafficking protein particle complex subunit 8
KEGG ortholog K20305
Symbol: TRAPPC8, TRS85

[Functional classification]
* KEGG Orthology (KO) > Brite Hierarchies > Protein families: genetic information processing > Membrane trafficking
* Membrane trafficking > Endosome - Golgi transport > Tethering complex > TRAPP complex II

[Genes in model organisms]
* Homo sapiens (human): TRAPPC8
* Mus musculus (house mouse): Trappc8
* Drosophila melanogaster (fruit fly): l(3)76BDm
* Caenorhabditis elegans (nematode): trpp-8
* Saccharomyces cerevisiae (budding yeast): TRS85
* Arabidopsis thaliana (thale cress): AT5G16280
* Rattus norvegicus (rat): Trappc8
* Danio rerio (zebrafish): trappc8
* Schizosaccharomyces pombe (fission yeast): trs8501, trs8502
* Oryza sativa japonica (Japanese rice): 4334355

[References]
* Sacher M et al. Identification and characterization of five new subunits of TRAPP. Eur J Cell Biol 79:71-80 (2000) doi:10.1078/S0171-9335(04)70009-6
